RHEA:69016: 3alpha-hydroxy-5beta-pregnan-20-one + NADP(+) = 5beta-pregnan-3,20-dione + NADPH + H(+)

Left side:
- 3alpha-hydroxy-5beta-pregnan-20-one [3α-hydroxy-5β-pregnan-20-one]: CHEBI:1712; formula C21H34O2, charge 0; SMILES CC(=O)[C@H]1CC[C@H]2[C@@H]3CC[C@@H]4C[C@H](O)CC[C@]4(C)[C@H]3CC[C@]12C
- NADP(+) [NADP(3−)]: CHEBI:58349; formula C21H25N7O17P3, charge -3; SMILES NC(=O)c1ccc[n+]([C@@H]2O[C@H](COP(=O)([O-])OP(=O)([O-])OC[C@H]3O[C@@H](n4cnc5c(N)ncnc54)[C@H](OP(=O)([O-])[O-])[C@@H]3O)[C@@H](O)[C@H]2O)c1
Right side:
- 5beta-pregnan-3,20-dione [5β-pregnane-3,20-dione]: CHEBI:30154; formula C21H32O2, charge 0; SMILES CC(=O)[C@H]1CC[C@H]2[C@@H]3CC[C@@H]4CC(=O)CC[C@]4(C)[C@H]3CC[C@]12C
- NADPH [NADPH(4−)]: CHEBI:57783; formula C21H26N7O17P3, charge -4; SMILES NC(=O)C1=CN([C@@H]2O[C@H](COP(=O)([O-])OP(=O)([O-])OC[C@H]3O[C@@H](n4cnc5c(N)ncnc54)[C@H](OP(=O)([O-])[O-])[C@@H]3O)[C@@H](O)[C@H]2O)C=CC1
- H(+) [hydron]: CHEBI:15378; formula H, charge 1; SMILES [H+]
Reaction SMILES (left to right): [H][C@]12CC[C@]3([H])[C@]([H])(CC[C@@]4(C)[C@@]3([H])CC[C@]4([H])C(C)=O)[C@@]1(C)CC[C@@H](O)C2.NC(=O)C1=CC=C[N+]([C@@H]2O[C@H](COP(=O)([O-])OP(=O)([O-])OC[C@H]3O[C@@H](N4C=NC5=C4N=CN=C5N)[C@H](OP(=O)([O-])[O-])[C@@H]3O)[C@@H](O)[C@H]2O)=C1>>[H][C@]12CC[C@]3([H])[C@]([H])(CC[C@]4(C)[C@@H](C(C)=O)CC[C@@]34[H])[C@@]1(C)CCC(=O)C2.NC(=O)C1=CN([C@@H]2O[C@H](COP(=O)([O-])OP(=O)([O-])OC[C@H]3O[C@@H](N4C=NC5=C4N=CN=C5N)[C@H](OP(=O)([O-])[O-])[C@@H]3O)[C@@H](O)[C@H]2O)C=CC1.[H+]
Status: approved, chemically balanced.
Gene Ontology function: GO:0140169 3-alpha-hydroxysteroid 3-dehydrogenase [NAD(P)+] activity
Specific form of: a 3alpha-hydroxysteroid + NADP(+) = a 3-oxosteroid + NADPH + H(+) (RHEA:34783)

Enzymes curated in Swiss-Prot (14 proteins, 9 organisms):
- Homo sapiens (Human): AKR1C4, Aldo-keto reductase family 1 member C4 (P17516; physiological direction right-to-left; experimental; PMID:12604236); AKR1C2, Aldo-keto reductase family 1 member C2 (P52895; physiological direction right-to-left; experimental; PMID:12416991, PMID:12604236); AKR1C1, Aldo-keto reductase family 1 member C1 (Q04828; physiological direction right-to-left; experimental; PMID:11995921, PMID:12604236)
- Macaca fuscata fuscata (Japanese macaque): AKR1C4, Aldo-keto reductase family 1 member C4 (Q95JH4; physiological direction right-to-left; experimental; PMID:15618685); AKR1C1, Aldo-keto reductase family 1 member C1 (Q95JH6; physiological direction right-to-left; by similarity)
- Sus scrofa (Pig): DHRS4, Dehydrogenase/reductase SDR family member 4 (Q8WNV7; physiological direction left-to-right; experimental; PMID:19056333)
- Bos taurus (Bovine): AKR1C4, Aldo-keto reductase family 1 member C4 (P52898; physiological direction right-to-left; by similarity); DHRS4, Dehydrogenase/reductase SDR family member 4 (Q8SPU8; physiological direction left-to-right; by similarity)
- Macaca fascicularis (Crab-eating macaque) (Cynomolgus monkey): AKR1C4, Aldo-keto reductase family 1 member C4 (Q95JH5; physiological direction right-to-left; by similarity); AKR1C1, Aldo-keto reductase family 1 member C1 (Q95JH7; physiological direction right-to-left; by similarity)
- Mus musculus (Mouse): Dhrs4, Dehydrogenase/reductase SDR family member 4 (Q99LB2; physiological direction left-to-right; by similarity)
- Oryctolagus cuniculus (Rabbit): DHRS4, Dehydrogenase/reductase SDR family member 4 (Q9GKX2; physiological direction left-to-right; curator inference; PMID:19056333)
- Pongo abelii (Sumatran orangutan) (Pongo pygmaeus abelii): AKR1C1, Aldo-keto reductase family 1 member C1 (Q5REQ0; physiological direction right-to-left; by similarity)
- Rattus norvegicus (Rat): Dhrs4, Dehydrogenase/reductase SDR family member 4 (Q8VID1; physiological direction left-to-right; by similarity)

Literature: PMID:19056333, PMID:12604236
